HENMT1: pathway-derived functional interactions
Reactome functional interaction network. Organism: Homo sapiens.

- HENMT1 acts on [catalysis] ASZ1, DDX4, MAEL, MOV10L1, PIWIL1, PIWIL2, PIWIL4, TDRD1, TDRD12, TDRD6, TDRD9, TDRKH.